2-methyl-6-phytyl-1,4-benzoquinone (cpd29953) in ModelSEED biochemistry

Formed in:
- Homogentisate + Phytyl diphosphate <=> CO2 + PPi + 2-methyl-6-phytyl-1,4-benzoquinone (rxn33007)
Consumed in:
- 2-methyl-6-phytyl-1,4-benzoquinone <=> delta-Tocopherol (rxn32158)
- S-Adenosyl-L-methionine + 2-methyl-6-phytyl-1,4-benzoquinone <=> S-Adenosyl-homocysteine + H+ + 2,3-dimethyl-6-phytyl-1,4-benzoquinone (rxn33767, EC 2.1.1.-)